AMPA

Organism: Homo sapiens

Subunits:
Glutamate receptor 1 (GRIA1, UniProt P42261). Ionotropic glutamate receptor. L-glutamate acts as an excitatory neurotransmitter at many synapses in the central nervous system. Binding of the excitatory neurotransmitter L- glutamate induces a conformation change, leading to the opening of the cation channel, and thereby converts the chemical signal to an electrical impulse. The receptor then desensitizes rapidly and enters a transient inactive state, characterized by the presence of bound agonist
Glutamate receptor 2 (GRIA2, UniProt P42262). Ionotropic glutamate receptor. L-glutamate acts as an excitatory neurotransmitter at many synapses in the central nervous system. Binding of the excitatory neurotransmitter L- glutamate induces a conformation change, leading to the opening of the cation channel, and thereby converts the chemical signal to an electrical impulse. The receptor then desensitizes rapidly and enters a transient inactive state, characterized by the presence of bound agonist

Transport:
D-Serine: Nervous System, Glial cell, Cytoplasm => Nervous System, Glial cell, Extracellular Space; transporter in Nervous System, Glial cell